Sugar Phosphate Biosynthesis

ModelSEED biochemistry holds 1 reactions in this class.

Broader classes: Cell Wall Biosynthesis; Sugar Biosynthesis; Cell Structure Biosynthesis; Carbohydrate Biosynthesis

Reactions placed directly in the class:
ATP:D-ribose-5-phosphate diphosphotransferase (rxn00770): ATP + ribose-5-phosphate <=> AMP + H+ + PRPP. EC 2.7.6.1; dG'0 -2.3 +/- 0.4 kcal/mol (openTECR)